Pathway figure: Pathways of binding, internalization and processing by immunotoxins and ADCs leading to the killing of target cells
Paper: Treatment of Hematologic Malignancies with Immunotoxins and Antibody-drug Conjugates. David J. FitzGerald, et al. Cancer Res. ;71(20):6300-6309. PMC3201758, F1

Caption: Pathways of binding, internalization and processing by immunotoxins and ADCs leading to the killing of target cells. 1. A PE-derived immunotoxin binds CD22, is internalized via clathrin-coated pits, is processed within the cell, trafficks through the ER to the cytosol where an enzymatically active fragment ADP-ribosylates EF2, which inhibits protein synthesis leading to cell death. 2. A DT-based toxin, targeted to the IL2 receptor, is internalized to endosomes where the A chain of the toxin is released to the cytosol: it also ADP-ribosylates EF2, inhibiting protein synthesis leading to cell death. 3. ADCs bind target receptors, are internalized and traffic to lysosomes. In the lysosome, drugs are cleaved from the carrier antibody and then released to the cytosol to target tubulin (for auristatin and maytansine) or DNA (for calicheamicin). The pathway for ricin-based immunotoxins (not shown) resembles that of PE except its cytosolic target is the ribosomal RNA. Ricin-mediated depurination of rRNA results in inhibition of protein synthesis.
